Pathway figure: Cross-Talks Among Bone Morphogenetic Protein (BMP) Signaling and Other Prominent Pathways Involved in Neural Differentiation
Paper: The Cross-Talks Among Bone Morphogenetic Protein (BMP) Signaling and Other Prominent Pathways Involved in Neural Differentiation. Asma Manzari-Tavakoli, et al. Front Mol Neurosci. 2022;15:827275. PMC8965007, F5
Text mining of the figure suggests these Homo sapiens genes: SHH, SMO, SMAD5, SMAD1

Caption: The cross-talk between BMP and Shh signaling pathways in neural differentiation. (1) The complex of Shh ligands and Patch receptors trigger Shh signaling pathway by preventing inhibitory effects on Smo protein located within the membrane. (2) Smo activates the members of zinc-finger transcription factors called the Gli family. (3) The translocation of Gli proteins into the nucleus increases the transcription of genes that participate in the specification of neural cells. (4) BMPs can prevent the effects of Shh signaling by activating Smad5, which inhibits downstream agents of Shh such as Smo and Gli1. (5) TIEG-1, a BMP2 target gene, can suppress Gli-mediated transcription of N-myc, a critical Shh target gene, that prevents proliferation and promotes differentiation of granule cell precursors. (6) Smad1 interacts with C-terminally truncated Gli proteins and form a protein complex that contains Gli proteins which lead to neural differentiation.
